P-type Ag(+) transporter
Rhea reaction RHEA:14733

Enzyme classification: EC 7.2.2.15, P-type Ag(+) transporter
Equation: Ag(+)(in) + ATP + H2O = Ag(+)(out) + ADP + phosphate + H(+)
Left side:
- Ag(+) [silver(1+)] (inside): CHEBI:49468; formula Ag, charge 1; SMILES [Ag+]
- ATP [ATP(4−)]: CHEBI:30616; formula C10H12N5O13P3, charge -4; SMILES Nc1ncnc2c1ncn2[C@@H]1O[C@H](COP(=O)([O-])OP(=O)([O-])OP(=O)([O-])[O-])[C@@H](O)[C@H]1O
- H2O [water]: CHEBI:15377; formula H2O, charge 0; SMILES O
Right side:
- Ag(+) [silver(1+)] (outside): CHEBI:49468; formula Ag, charge 1; SMILES [Ag+]
- ADP [ADP(3−)]: CHEBI:456216; formula C10H12N5O10P2, charge -3; SMILES Nc1ncnc2c1ncn2[C@@H]1O[C@H](COP(=O)([O-])OP(=O)([O-])[O-])[C@@H](O)[C@H]1O
- phosphate [hydrogenphosphate]: CHEBI:43474; formula HO4P, charge -2; SMILES O=P([O-])([O-])O
- H(+) [hydron]: CHEBI:15378; formula H, charge 1; SMILES [H+]
Reaction SMILES (left to right): [Ag+].NC1=NC=NC2=C1N=CN2[C@@H]1O[C@H](COP(=O)([O-])OP(=O)([O-])OP(=O)([O-])[O-])[C@@H](O)[C@H]1O.[H]O[H]>>[Ag+].NC1=NC=NC2=C1N=CN2[C@@H]1O[C@H](COP(=O)([O-])OP(=O)([O-])[O-])[C@@H](O)[C@H]1O.O=P([O-])([O-])O.[H+]
Status: approved, transport across a membrane, chemically balanced.
Gene Ontology function: GO:0015445 P-type silver transporter activity
Cross-references: EcoCyc 3.6.3.53-RXN; MetaCyc 3.6.3.53-RXN; KEGG R00086

Enzymes curated in Swiss-Prot (1 proteins, 1 organisms):
- Salmonella typhimurium: silP, Silver exporting P-type ATPase (Q9ZHC7; experimental; PMID:9930866)

Literature: PMID:10448119, PMID:9930866
